Candidate Homo sapiens genes, from OCR of the figure and alias matching: ACE2, TMPRSS2, AR, ADAM17

Caption: The ACE2/TMPRSS2 pathway and its interaction with SARS-CoV-2. SARS-CoV-2 binds to membrane-bound ACE2 to enter the host cells. This interaction with ACE2 is mediated via the spike glycoprotein on SARS-CoV-2 surface. Spike protein priming is essential for entry of SARS-CoV-2 and relies upon TMPRSS2. The ectodomain of ACE2 can be shed by ADAM-17 generating the soluble form of ACE2 (sACE2). CALM interacts with ACE2 and inhibits shedding of its ectodomain. AR activation up-regulates TMPRSS2 expression, whereas ER activation potentially regulates ACE2 expression. Upregulation is represented by green. Potential up- or down-regulation is represented by orange. AR, androgen receptor; ACE2, angiotensin-converting enzyme 2; ADAM-17, disintegrin metalloproteinase 17; CALM, calmodulin; ERs, oestrogen receptors; sACE2, soluble ACE2; TMPRSS2, transmembrane protease, serine 2
Paper: Inhibition of SARS-CoV-2 entry through the ACE2/TMPRSS2 pathway: a promising approach for uncovering early COVID-19 drug therapies. Georgia Ragia, et al. Eur J Clin Pharmacol. 2020 Jul 21 :1-8. PMC7372205, F1
Pathway figure: ACE2/TMPRSS2 pathway and its interaction with SARS-CoV-2
